Automatic matches of the figure's words to Homo sapiens gene names (unchecked): ACE, ACE2, GLA, MAG, TRA, C2, MAK, COMP, ADAR, TAL1

Paper: PMC9443660
Pathway figure: Targeting spike protein-induced TLR/NET axis by COVID-19 therapeutic NRICM102 ameliorates pulmonary embolism and fibrosis
